Pathway figure: Schematic showing how different mutations affect the shape regeneration of E
Paper: The Rcs Stress Response and Accessory Envelope Proteins Are Required for De Novo Generation of Cell Shape in Escherichia coli. Dev K. Ranjit, et al. J Bacteriol. 2013 Jun;195(11):2452-2462. PMC3676047, F7
Possible Homo sapiens genes, matched automatically to the figure's text: ALPP, KNTC1, ARC

Caption: Schematic showing how different mutations affect the shape regeneration of E. coli LI spheroplasts. Through a series of reductive division events and periods of elongation, LI spheroplasts derived from wild-type (WT) cells produce branched intermediates that eventually give rise to normally shaped rod cells (far right). LI spheroplasts lacking Lpp or PBP6 produce mostly coccoidal cells, and only a few may eventually become rod shaped. Cells lacking PBP6 that become rod shaped do so by generating an elongated protrusion instead of by reductive division (not shown). LI spheroplasts lacking PBP5 produce a very high proportion of extremely aberrantly shaped and branched cells before reproducing their normal rod-shaped dimensions. LI spheroplasts lacking PBP1B, LpoB, or components of the Rcs stress pathway do not recover but instead enlarge and lyse. The enlarged spheroidal cells of mutants lacking PBP1B or LpoB contain peripheral vesicles derived by partial invagination of the IM, but such vesicles are absent from spheroidal cells derived from cells that cannot mount an Rcs response.
